Reaction: H(+) [side 1] + ADP [side 1] + Phosphatidylserine (didodecanoyl, n-C12:0) [side 2] + phosphate [side 1] = ATP [side 1] + Phosphatidylserine (didodecanoyl, n-C12:0) [side 1] + H2O [side 1]
Mass and charge balanced. Transport between compartments.
Compounds:
- H(+) (MNXM1; mnx:PROTON), H, charge 1, SMILES [H+]
- ADP (MNXM40333; chebi:456216), C10H12N5O10P2, charge -3, SMILES NC1=NC=NC2=C1N=CN2[C@@H]1O[C@H](COP(=O)([O-])OP(=O)([O-])[O-])[C@@H](O)[C@H]1O
- Phosphatidylserine (didodecanoyl, n-C12:0) (MNXM7659; biggM:ps120), C30H56NO10P, charge -2, SMILES CCCCCCCCCCCC(=O)OCC(COP(=O)([O-])OCCNC(=O)[O-])OC(=O)CCCCCCCCCCC
- phosphate (MNXM9; chebi:43474), HO4P, charge -2, SMILES [H]OP(=O)([O-])[O-]
- ATP (MNXM3; chebi:30616), C10H12N5O13P3, charge -4, SMILES NC1=NC=NC2=C1N=CN2[C@@H]1O[C@H](COP(=O)([O-])OP(=O)([O-])OP(=O)([O-])[O-])[C@@H](O)[C@H]1O
- H2O (WATER; mnx:WATER), H2O, charge 0, SMILES [H]O[H]

The same reaction in each source database:
- BiGG: ADP C10H12N5O10P2 [cytosol] + H+ [cytosol] + Phosphate [cytosol] + Phosphatidylserine (didodecanoyl, n-C12:0) [periplasm] = ATP C10H12N5O13P3 [cytosol] + H2O H2O [cytosol] + Phosphatidylserine (didodecanoyl, n-C12:0) [cytosol]

Names: Phosphatidylserine transport via ABC system (n-C12:0, periplasm)

Source identifiers: BiGG PS120abcpp
MetaNetX MNXR103218
